An enzyme class
Reactions measured:
- n UDP-N-acetyl-D-glucosamine + n UDPglucuronate <-> 2n UDP + Hyaluronate
- UDP-N-acetyl-D-glucosamine + beta-D-Glucuronosyl-(1-3)-N-acetyl-beta-D-glucosaminyl-(1-4)-(nascent hyaluronan) <-> UDP + N-Acetyl-beta-D-glucosaminyl-(1-4)-beta-D-glucuronosyl-(1-3)-N-acetyl-beta-D-glucosaminyl-(1-4)-(nascent hyaluronan)
- UDP-D-glucuronate + N-Acetyl-beta-D-glucosaminyl-(1-4)-beta-D-glucuronosyl-(1-3)-(nascent hyaluronan) <-> UDP + beta-D-Glucuronosyl-(1-3)-N-acetyl-beta-D-glucosaminyl-(1-4)-beta-D-glucuronosyl-(1-3)-(nascent hyaluronan)

EC 2.4.1.212, hyaluronan synthase (SABIO-RK enzyme)
Other names: Alternating UDP-alpha-N-acetyl-D-glucosamine:beta-D-glucuronosyl-(1->3)-[nascent hyaluronan] 4-N-acetyl-beta-D-glucosaminyltransferase and UDP-alpha-D-glucuronate:N-acetyl-beta-D-glucosaminyl-(1->4)-[nascent hyaluronan] 3-beta-D-glucuronosyltransferase; spHAS; seHAS
Class: Transferases > Glycosyltransferases > Hexosyltransferases